Automatic matches of the figure's words to Homo sapiens gene names (unchecked): DES, CIPC, CLPP

Caption: K-state regulation in domesticated and undomesticated strains. Dotted lines indicate weak or absent processes. In domesticated B. subtilis a promoter mutation decreases the rate of degQ transcription. The resulting low level of DegQ decreases DegU phosphorylation, relieving repression at the srfA promoter. As a result more ComS is synthesized and the degradation of ComK by MecA/ClpCP is decreased. It is not known whether the effect of DegU-P on srfA transcription is mediated by direct binding to the srfA promoter.
Paper: A DegU-P and DegQ-Dependent Regulatory Pathway for the K-state in Bacillus subtilis. Mathieu Miras, et al. Front Microbiol. 2016;7:1868. PMC5118428, F7
Pathway figure: K-state regulation in domesticated and undomesticated strains
